MNXR130349: reaction in the MetaNetX namespace

Reaction: neamine (MNXM12436) + ATP (MNXM3) = Neamine phosphate (MNXM168669) + ADP (MNXM40333)
Not balanced or not checked.
Compounds:
- neamine (MNXM12436; chebi:65076), C12H30N4O6, charge 4, SMILES [NH3+]C[C@H]1O[C@H](O[C@H]2[C@H](O)[C@@H](O)[C@H]([NH3+])C[C@@H]2[NH3+])[C@H]([NH3+])[C@@H](O)[C@@H]1O
- ATP (MNXM3; chebi:30616), C10H12N5O13P3, charge -4, SMILES NC1=NC=NC2=C1N=CN2[C@@H]1O[C@H](COP(=O)([O-])OP(=O)([O-])OP(=O)([O-])[O-])[C@@H](O)[C@H]1O
- Neamine phosphate (MNXM168669; sabiorkM:26313)
- ADP (MNXM40333; chebi:456216), C10H12N5O10P2, charge -3, SMILES NC1=NC=NC2=C1N=CN2[C@@H]1O[C@H](COP(=O)([O-])OP(=O)([O-])[O-])[C@@H](O)[C@H]1O
EC numbers: 2.7.1

The same reaction in each source database:
- SABIO-RK 11251: ATP + Neamine = ADP + Neamine phosphate
